Enzyme class EC 1.1.99.-: Oxidoreductases > Acting on the CH-OH group of donors > With other acceptors

Members:

- EC 1.1.99.1: choline dehydrogenase. choline + A = betaine aldehyde + AH2
- EC 1.1.99.2: L-2-hydroxyglutarate dehydrogenase. (S)-2-hydroxyglutarate + A = 2-oxoglutarate + AH2
- EC 1.1.99.3: gluconate 2-dehydrogenase (acceptor). D-gluconate + A = 2-dehydro-D-gluconate + AH2
- EC 1.1.99.4: dehydrogluconate dehydrogenase. 2-dehydro-D-gluconate + A = 2,5-didehydro-D-gluconate + AH2
- EC 1.1.99.5: Transferred entry: 1.1.5.3 (glycerol-3-phosphate dehydrogenase)
- EC 1.1.99.6: D-lactate dehydrogenase (acceptor). (R)-lactate + A = pyruvate + AH2
- EC 1.1.99.7: lactate--malate transhydrogenase. (S)-lactate + oxaloacetate = (S)-malate + pyruvate
- EC 1.1.99.8: Transferred entry: 1.1.2.7 (methanol dehydrogenase (cytochrome c)) and 1.1.2.8 (alcohol dehydrogenase (cytochrome c))
- EC 1.1.99.9: pyridoxine 5-dehydrogenase. pyridoxine + A = isopyridoxal + AH2
- EC 1.1.99.10: Transferred entry: 1.1.5.9 (glucose 1-dehydrogenase (FAD, quinone))
- EC 1.1.99.11: Transferred entry: 1.1.5.14 (fructose 5-dehydrogenase)
- EC 1.1.99.12: sorbose dehydrogenase. keto-L-sorbose + A = 5-dehydro-D-fructose + AH2
- EC 1.1.99.13: glucoside 3-dehydrogenase (acceptor). sucrose + A = 3-dehydro-alpha-D-glucosyl beta-D-fructofuranoside + AH2
- EC 1.1.99.14: glycolate dehydrogenase. glycolate + A = glyoxylate + AH2
- EC 1.1.99.15: Transferred entry: 1.5.1.20 (methylenetetrahydrofolate reductase [NAD(P)H])
- EC 1.1.99.16: Transferred entry: 1.1.5.4 (malate dehydrogenase (quinone))
- EC 1.1.99.17: Transferred entry: 1.1.5.2 (quinoprotein glucose dehydrogenase (PQQ, quinone))
- EC 1.1.99.18: cellobiose dehydrogenase (acceptor). D-cellobiose + A = D-cellobiono-1,5-lactone + AH2
- EC 1.1.99.19: Transferred entry: 1.17.99.4 (uracil/thymine dehydrogenase)
- EC 1.1.99.20: alkan-1-ol dehydrogenase (acceptor). a primary alcohol + A = an aldehyde + AH2
- EC 1.1.99.21: D-sorbitol dehydrogenase (acceptor). D-sorbitol + A = keto-L-sorbose + AH2
- EC 1.1.99.22: glycerol dehydrogenase (acceptor). glycerol + A = dihydroxyacetone + AH2
- EC 1.1.99.23: Transferred entry: 1.1.2.6 (polyvinyl alcohol dehydrogenase (cytochrome))
- EC 1.1.99.24: hydroxyacid-oxoacid transhydrogenase. (1) (S)-3-hydroxybutanoate + 2-oxoglutarate = (R)-2-hydroxyglutarate + acetoacetate. (2) 4-hydroxybutanoate + 2-oxoglutarate = (R)-2-hydroxyglutarate + succinate semialdehyde
- EC 1.1.99.25: Transferred entry: 1.1.5.8 (quinate/shikimate dehydrogenase (quinone))
- EC 1.1.99.26: 3-hydroxycyclohexanone dehydrogenase. 3-hydroxycyclohexanone + A = cyclohexane-1,3-dione + AH2
- EC 1.1.99.27: (R)-pantolactone dehydrogenase (flavin). (R)-pantolactone + A = 2-dehydropantolactone + AH2
- EC 1.1.99.28: glucose-fructose oxidoreductase. D-fructose + D-glucose = D-glucono-1,5-lactone + D-sorbitol
- EC 1.1.99.29: pyranose dehydrogenase (acceptor). (1) pyranose + acceptor = pyranos-2-ulose + reduced acceptor. (2) pyranose + acceptor = pyranos-3-ulose + reduced acceptor. (3) pyranose + acceptor = pyranos-2,3-diulose + reduced acceptor. (4) a pyranoside + acceptor = a pyranosid-3-ulose + reduced acceptor. (5) a pyranoside + acceptor = a pyranosid-3,4-diulose + reduced acceptor
- EC 1.1.99.30: 2-oxo-acid reductase. a (2R)-2-hydroxycarboxylate + A = a 2-oxocarboxylate + AH2
- EC 1.1.99.31: (S)-mandelate dehydrogenase. (S)-mandelate + A = phenylglyoxylate + AH2
- EC 1.1.99.32: L-sorbose 1-dehydrogenase. L-sorbopyranose + A = 1-dehydro-L-sorbose + AH2
- EC 1.1.99.33: Transferred entry: 1.17.98.4 (formate dehydrogenase (acceptor))
- EC 1.1.99.34: Transferred entry: 1.1.98.2 (glucose-6-phosphate dehydrogenase (coenzyme-F420))
- EC 1.1.99.35: soluble quinoprotein glucose dehydrogenase. D-glucose + A = D-glucono-1,5-lactone + AH2
- EC 1.1.99.36: alcohol dehydrogenase (nicotinoprotein). ethanol + A = acetaldehyde + AH2
- EC 1.1.99.37: methanol dehydrogenase (nicotinoprotein). methanol + A = formaldehyde + AH2
- EC 1.1.99.38: 2-deoxy-scyllo-inosamine dehydrogenase (AdoMet-dependent). 2-deoxy-scyllo-inosamine + S-adenosyl-L-methionine = 3-amino-2,3-dideoxy-scyllo-inosose + 5'-deoxyadenosine + L-methionine + H(+)
- EC 1.1.99.39: D-2-hydroxyglutarate dehydrogenase. (R)-2-hydroxyglutarate + A = 2-oxoglutarate + AH2
- EC 1.1.99.40: (R)-2-hydroxyglutarate--pyruvate transhydrogenase. (R)-2-hydroxyglutarate + pyruvate = (R)-lactate + 2-oxoglutarate
- EC 1.1.99.41: 3-hydroxy-1,2-didehydro-2,3-dihydrotabersonine reductase. (1) (3R)-3-hydroxy-16-methoxy-2,3-dihydrotabersonine + A = (3R)-1,2-didehydro-3-hydroxy-16-methoxy-2,3-dihydrotabersonine + AH2. (2) (3R)-3-hydroxy-2,3-dihydrotabersonine + A = (3R)-1,2-didehydro-3-hydroxy-2,3-dihydrotabersonine + AH2
- EC 1.1.99.42: 4-pyridoxate dehydrogenase. 4-pyridoxate + A = 5-formyl-3-hydroxy-2-methylpyridine-4-carboxylate + AH2
